mouse_ORN_cilia_osc_ModelDB.ode (SBML model, repository matthiaskoenig/sbmlutils)

XPP model
This model was converted from XPP ode format to SBML using sbmlutils-0.1.5a6.
#D.P.Dougherty 2010 #Model of mouse ORN #The XPP file is configured to demonstrate the slow transduction #current generated during a prolonged odorant presentation
#Alphabetically sorted listing of all model parameters (descriptions given below).
param cap=0.0035 param cc1lin=2.6 param cc2=40.231 param ck1lin=40 param ck2=2.412 param clmax=0.8294 param cnmax=3.6417 param ef=7.832 param gl=15.4267 param hmc1=1.5965 param hmc2=7.6415 param inf=1.4654 param inhmax=0.98 param k1=2.2748 param k2lin=42.0896 param kI=16.5304 param kinh=1.3875 param kinhcng=0.2242 param n1=5.6384 param n2=3.4161 param ninh=8.4067 param ninhcng=0.6306 param pd=7.3132 param r1=9.4574 param r2=12.5485 param smax=63.0987 param vcl=-7.3248 param vcng=0.4641 param vl=-69.6653
#cap #Capacitance of ORN ciliary membrane# nF #cc1lin #Rate at which Ca2+ associates with CaM to form CaCaM # s^-1 #cc2 #Rate at which CaCaM dissociates to Ca2+ and CaM # s^-1 #ck1lin #Rate at which CaCaM activates CaMK # s^-1 #ck2 #Rate at which active CaMK deactivates # s^-1 #clmax #Maximal conductance of ANO2 Cl(Ca) channels # nS #cnmax #Maximal conductance of CNG channels # nS #ef #Maximum calcium efflux (assumed sodium & potassium independent) #s^-1 #gl #Maximum leak (generic) conductance # nS #hmc1 #Concentration of cAMP needed to achieve half-maximal activation (K1/2) of the CNG channel # uM #hmc2 #Concentration of Ca2+ needed to achieve half-maximal activation (K1/2) of the Cl(Ca) channel| # uM #inf #Net calcium inward flux via CNG channel # uM*pC^-1 #inhmax #Maximum inhibition of CNG by CaCAM # unitless #k1 #Receptor affinity for ligand # (um*s)^-1 #k2lin #Rate of G-protein activation per bound receptor complex # s^-1 #kinh #Concentration of aCaMK needed for half-maximal inhibition (IC50) of cAMP production # uM #kinhcng #Concentration of CaCaM needed for half-maximal inhibition of the CNG channel # uM #n1 #Hill coefficient of the CNG channel activation function # unitless #n2 #Hill coefficient of the Cl(Ca) channel activation function # unitless #ninh #Steepness of the decreasing sigmoid representing aCaMK-mediated inhibition of cAMP synthesis # unitless #ninhcng #Steepness of the sigmoid inhcng representing inhibition of CNG channel by CaCaM # unitless #pd #Rate at which a cAMP molecule is degraded by phosphodiesterase # s^-1 #r1 #Rate of unbinding of odorant from receptor # s^-1 #r2 #Rate at which a G-protein becomes deactivate rate # s^-1 #smax #Maximal (uninhibited) rate of cAMP production by adenylyl cyclase per active G-protein # uM*s^-1 #vcl #Reversal potential of Cl(Ca) channels # mV #vcng #Reversal potential of CNG channels # mV #vl #Effective reversal potential for leak current # mV
#Below here are non-physiological parameters related to the experimental design:
#Micromolar concentration of odorant at full concentration param ostim=100 #Sharpness of odorant plume param SHARPNESS=0.0001
%hv defines a "heaviside-like" pulse but with adjustable steepness parameter. %Use this to describe a smeared odorant plume reaching the neuron.
hv(x,s)=1/(1+exp(-x/s)) PULSE(t)=(hv(t-1,SHARPNESS) - hv(t-60,SHARPNESS)) OD(t) = ostim*PULSE(t)
#The vertebrate ORN model has 3 compartments i) Cilia, ii) Dendrite, and iii) Soma.
#### Cilia Compartment #### dbLR/dt = k1*OD(t)*(1-bLR)-r1*bLR daG/dt = k2lin*bLR*(1-aG) - r2*aG dcAMP/dt = (aG*smax)/(1 + ((CAMK/kinh)^ninh)) - pd*cAMP dCa/dt = inf*Icng(cAMP,Vcilia) - ef*Ca + (-cc1lin*Ca + cc2*CaCAM) dCaCAM/dt = cc1lin*Ca - cc2*CaCAM dCAMK/dt = ck1lin*CaCAM - ck2*CAMK dVcilia/dt = (1/cap)*(Icng(cAMP,Vcilia) + Icacl(Ca,Vcilia) + Il(Vcilia))
inhcng(CaCAM) = 1+(inhmax-1)*((CaCAM^ninhcng)/(CaCAM^ninhcng + kinhcng^ninhcng))
#Current models: Icng(cAMP,Vcilia) = ((cnmax*cAMP^n1)/(cAMP^n1 + (inhcng(CaCAM)*hmc1)^n1))*(vcng-Vcilia) Icacl(Ca,Vcilia) = ((clmax*Ca^n2)/(Ca^n2 + hmc2^n2))*(vcl-Vcilia) Il(Vcilia) = gl*(vl-Vcilia)
#These auxilliary functions simply model what is actually measured by suction pipette recording #from whole cell.
aux Icilia = -(Icng(cAMP,Vcilia) + Icacl(Ca,Vcilia)) aux WholeCell = -(Icng(cAMP,Vcilia) + Icacl(Ca,Vcilia)) aux Odorant = 100*PULSE(t)
#The number 100 is used above simply to give the pulses a nice magnitude when plotted in the #same axes as the currrents. A double y-axis is not possible in XPP apparently.
#Initial conditions. Note that we actually run the model to steady-state in the absence #of odorant for a second before simulation of the experiment. See T0 option below.
init bLR=1.e-6 init aG=1.e-6 init cAMP=1.e-6 init Ca=1.e-6 init CaCAM=1.e-6 init CAMK=1.e-6 init Vcilia=-70
@ BUT=RunModel:ig,BUT=FitAxes:wf,MAXSTOR=8000000 @ meth=cvode,T0=-1,DT=0.0001,DTMIN=0.0001, DTMAX=2,NOUT=100000 @ TOTAL=60.0,BOUND=100000,XLO=0,XHI=60,YLO=-300,YHI=110 @ NPLOT=2,YP=WholeCell,YP2=Odorant
done
This file has been produced by sbmlutils.
Copyright © 2017 Matthias Koenig
Redistribution and use of any part of this model, with or without modification, are permitted provided that the following conditions are met:
Redistributions of this SBML file must retain the above copyright notice, this list of conditions and the following disclaimer.
Redistributions in a different form must reproduce the above copyright notice, this list of conditions and the following disclaimer in the documentation and/or other materials provided with the distribution.


Rules and equations
- d(blr)/dt = k1 * od(t, ostim, sharpness) * (1 - blr) - r1 * blr
- d(ag)/dt = k2lin * blr * (1 - ag) - r2 * ag
- d(camp)/dt = ag * smax / (1 + (camk / kinh)^ninh) - pd * camp
- d(ca)/dt = inf * icng(camp, vcilia, cacam, cnmax, hmc1, inhmax, kinhcng, n1, ninhcng, vcng) - ef * ca + (-cc1lin) * ca + cc2 * cacam
- d(cacam)/dt = cc1lin * ca - cc2 * cacam
- d(camk)/dt = ck1lin * cacam - ck2 * camk
- d(vcilia)/dt = 1 / cap * (icng(camp, vcilia, cacam, cnmax, hmc1, inhmax, kinhcng, n1, ninhcng, vcng) + icacl(ca, vcilia, clmax, hmc2, n2, vcl) + il(vcilia, gl, vl))
- icilia = -(icng(camp, vcilia, cacam, cnmax, hmc1, inhmax, kinhcng, n1, ninhcng, vcng) + icacl(ca, vcilia, clmax, hmc2, n2, vcl))
- wholecell = -(icng(camp, vcilia, cacam, cnmax, hmc1, inhmax, kinhcng, n1, ninhcng, vcng) + icacl(ca, vcilia, clmax, hmc2, n2, vcl))
- odorant = 100 * pulse(t, sharpness)
- t = time

Functions
- max(x, y) = {x if x > y; otherwise y}
- min(x, y) = {x if x < y; otherwise y}
- heav(x) = {0 if x < 0; 0.5 if x = 0; 1 if x > 0; otherwise 0}
- mod(x, y) = {x - y * ceiling(x / y) if x < 0 xor y < 0; otherwise x - y * floor(x / y)}
- hv(x, s) = 1 / (1 + exp((-x) / s))
- pulse(t, sharpness) = hv(t - 1, sharpness) - hv(t - 60, sharpness)
- od(t, ostim, sharpness) = ostim * pulse(t, sharpness)
- inhcng(cacam, inhmax, kinhcng, ninhcng) = 1 + (inhmax - 1) * cacam^ninhcng / (cacam^ninhcng + kinhcng^ninhcng)
- icng(camp, vcilia, cacam, cnmax, hmc1, inhmax, kinhcng, n1, ninhcng, vcng) = cnmax * camp^n1 / (camp^n1 + (inhcng(cacam, ninhcng, inhmax, kinhcng) * hmc1)^n1) * (vcng - vcilia)
- icacl(ca, vcilia, clmax, hmc2, n2, vcl) = clmax * ca^n2 / (ca^n2 + hmc2^n2) * (vcl - vcilia)
- il(vcilia, gl, vl) = gl * (vl - vcilia)

Parameters
cap (cap = 0.0035) = 0.0035; cc1lin (cc1lin = 2.6) = 2.6; cc2 (cc2 = 40.231) = 40.231; ck1lin (ck1lin = 40) = 40; ck2 (ck2 = 2.412) = 2.412; clmax (clmax = 0.8294) = 0.8294; cnmax (cnmax = 3.6417) = 3.6417; ef (ef = 7.832) = 7.832; gl (gl = 15.4267) = 15.4267; hmc1 (hmc1 = 1.5965) = 1.5965; hmc2 (hmc2 = 7.6415) = 7.6415; inf (inf = 1.4654) = 1.4654
inhmax (inhmax = 0.98) = 0.98; k1 (k1 = 2.2748) = 2.2748; k2lin (k2lin = 42.0896) = 42.0896; ki (ki = 16.5304) = 16.5304; kinh (kinh = 1.3875) = 1.3875; kinhcng (kinhcng = 0.2242) = 0.2242; n1 (n1 = 5.6384) = 5.6384; n2 (n2 = 3.4161) = 3.4161; ninh (ninh = 8.4067) = 8.4067; ninhcng (ninhcng = 0.6306) = 0.6306; pd (pd = 7.3132) = 7.3132; r1 (r1 = 9.4574) = 9.4574
r2 (r2 = 12.5485) = 12.5485; smax (smax = 63.0987) = 63.0987; vcl (vcl = -7.3248) = -7.3248; vcng (vcng = 0.4641) = 0.4641; vl (vl = -69.6653) = -69.6653; ostim (ostim = 100) = 100; sharpness (sharpness = 0.0001) = 0.0001; blr (blr = 1.e-6) = 1e-06; ag (ag = 1.e-6) = 1e-06; camp (camp = 1.e-6) = 1e-06; ca (ca = 1.e-6) = 1e-06; cacam (cacam = 1.e-6) = 1e-06
camk (camk = 1.e-6) = 1e-06; vcilia (vcilia = -70) = -70